Relations of Homo sapiens PRR21 in Comparative Toxicogenomics Database, through Pathway Commons
This database curates links between chemicals and genes. Its gene-to-gene pairs are inferred by rule, often only because both genes are linked to the same chemical, so the cited papers may not show a direct effect.

PRR21 has its state changed by CXCL8 [PMID 25435355, 28238931]; HSPA1A [PMID 25435355, 31730894].
PRR21 is affected by aflatoxin B1 [PMID 27153756]; benzo[a]pyrene [PMID 25435355, 27901495]; cadmium atom [PMID 35301059]; valproic acid [PMID 29154799].